# C5a-C6a:C1b+*-*+O6a:C2b+O5a-C2b+O6a
KEGG reaction class RC00446 (atom-type changes at the reaction centre, the different atoms and the matched atoms)

Substrate-product pairs
Fumarate / 4-Fumarylacetoacetate
Fumarate / 3-Fumarylpyruvate
Maleic acid / Maleylpyruvate

Reactions
3-Fumarylpyruvate + H2O <=> Fumarate + Pyruvate (R01085)
Acetoacetate + Fumarate <=> 4-Fumarylacetoacetate + H2O (R01364)
Maleylpyruvate + H2O <=> Maleic acid + Pyruvate (R11257)

Pathways
Tyrosine metabolism (rn00350)
Styrene degradation (rn00643)
Metabolic pathways (rn01100)
Microbial metabolism in diverse environments (rn01120)

Orthologs
fumarylacetoacetase [EC:3.7.1.2] (K01555)
acylpyruvate hydrolase [EC:3.7.1.5] (K01557)
acylpyruvate hydrolase [EC:3.7.1.5] (K16164)
fumarylpyruvate hydrolase [EC:3.7.1.20] (K16165)
fumarylacetoacetate (FAA) hydrolase [EC:3.7.1.2] (K16171)
maleylpyruvate hydrolase [EC:3.7.1.23] (K20758)
